MNXR112019: R08474

Reaction: 4-hydroxy-2(1H)-quinolone (MNXM4364) = Platydesmine (MNXM7679)
Not balanced or not checked.
Compounds:
- 4-hydroxy-2(1H)-quinolone (MNXM4364; chebi:75926), C9H7NO2, charge 0, SMILES O=C1C=C(O)C2=CC=CC=C2N1
- Platydesmine (MNXM7679; chebi:80682), C15H17NO3, charge 0, SMILES COC1=C2C[C@H](C(C)(C)O)OC2=NC2=CC=CC=C21

The same reaction in each source database:
- KEGG R08474: 4-Hydroxy-2-quinolone <=> Platydesmine
- ModelSEED rxn12119 (R08474): 4-Hydroxy-2-quinolone = Platydesmine
